Krebs cycle disorders
Organism: Homo sapiens. WikiPathways WP4236.
Classified as: citric acid cycle pathway; fumaric aciduria pathway; mitochondrial encephalomyopathy; methylmalonic acidemia

This pathway shows an simplified version of the Krebs cycle (for more details see WP78), with 4 genetic diseases related to it.
For succinyl-CoA synthetase deficiencies, relevant metabolic markers are depicted in light green.
Patients with a mutation in the SUCLG1 might present a severe (fatal) form of mitochondrial encephalomyopathy.

This pathway was inspired by Chapter 20 of the book of Blau (ISBN 3642403360 (978-3642403361)).

Interactions (the order is not curated; it follows the arrows of the diagram):
1. LDH1 -- 4xLDHB complex
2. LDH2 -- 3xLDHB:LDHA complex
3. Alanine [cytosol] <=> Pyruvate [cytosol] (catalysed by ALT (GPT) [cytosol]; PMID 24363178)
4. Pyruvate [cytosol] <=> Lactate [cytosol] (catalysed by 4xLDHB complex, LDH [cytosol], LDHC [cytosol], 3xLDHB:LDHA complex, 4xLDHA complex, LDHB:3xLDHA complex, 2xLDHB:2xLDHA complex; PMID 24363178)
5. Pyruvate [cytosol] -- Pyruvate [mitochondrial matrix] (catalysed by MPC (MPC1) [cytosol]; PMID 24363178, 25748677)
6. Pyruvate [mitochondrial matrix] <=> Alanine [mitochondrial matrix] (catalysed by ALT (GPT) [mitochondrial matrix]; PMID 24363178)
7. Pyruvate [mitochondrial matrix] is converted to Acetyl-CoA [mitochondrial matrix] (catalysed by PDH [mitochondrial matrix]; PMID 24363178)
8. Pyruvate [mitochondrial matrix] is converted to Oxaloacetate [mitochondrial matrix] (catalysed by PEPCK (PCK2) [mitochondrial matrix]; PMID 24363178)
9. Oxaloacetate [mitochondrial matrix] + Acetyl-CoA [mitochondrial matrix] is converted to Citrate [mitochondrial matrix]
10. Citrate [mitochondrial matrix] leads to Alpha-ketoglutarate [mitochondrial matrix] (dashed line)
11. Alpha-ketoglutarate [mitochondrial matrix] is converted to Succinyl coenzyme A [mitochondrial matrix] (catalysed by E1-subunit (DHTKD1):2-KGD complex:E2-subunit (DLST):E3-subunit (PDHX) complex; linked disease: 2-oxoglutaric aciduria)
12. Succinyl coenzyme A [mitochondrial matrix] + GDP [mitochondrial matrix] is converted to Succinate [mitochondrial matrix] + GTP [mitochondrial matrix] (catalysed by GDP-forming (G-SCS):SUCLG1:SUCLG2 complex)
13. Succinyl coenzyme A [mitochondrial matrix] + ADP is converted to Succinate [mitochondrial matrix] + ATP (catalysed by SUCLA2:ADP-forming (A-SCS):SUCLG1 complex)
14. Succinyl coenzyme A [mitochondrial matrix] is converted to Methylmalonyl-CoA + Succinyl carnitine ester (C4DC)
15. Succinate [mitochondrial matrix] is converted to Fumarate [mitochondrial matrix]
16. Succinate [mitochondrial matrix] + GTP [mitochondrial matrix] is converted to Succinyl coenzyme A [mitochondrial matrix] + GDP [mitochondrial matrix] (catalysed by GDP-forming (G-SCS):SUCLG1:SUCLG2 complex)
17. Succinate [mitochondrial matrix] + ATP is converted to Succinyl coenzyme A [mitochondrial matrix] + ADP (catalysed by SUCLA2:ADP-forming (A-SCS):SUCLG1 complex)
18. Fumarate [mitochondrial matrix] is converted to (S)-malate [mitochondrial matrix] (catalysed by FH [mitochondrial matrix]; linked disease: Fumarase deficiency)
19. (S)-malate [mitochondrial matrix] is converted to Oxaloacetate [mitochondrial matrix]
20. Methylmalonyl-CoA is converted to Succinyl coenzyme A [mitochondrial matrix] + Succinyl carnitine ester (C4DC)
21. Methylmalonyl-CoA is converted to Propionyl
22. Methylmalonyl-CoA leads to Methylmalonic acid
23. Methylmalonyl-CoA leads to Methylmalonyl carnitine ester (C4DC)
24. Propionyl is converted to Methylmalonyl-CoA
25. Propionyl leads to Methylcitrate
26. Propionyl leads to Propionylcarnitine (C3)
27. Propionyl leads to 3-hydroxypropionate
28. LDH3 -- 2xLDHB:2xLDHA complex
29. LDH4 -- LDHB:3xLDHA complex
30. LDH5 -- 4xLDHA complex
31. E1-subunit (DHTKD1) leads to 2-oxoglutaric aciduria: 'DOOR syndrome" (dashed line; Clinically recognisable form of: deafness, onycho-osteodystrophy, thumbs and sensorineural deafness, is related to defect of E1 subunit.)
32. E2-subunit (DLST) leads to 2-oxoglutaric aciduria: encephalopathic form (dashed line; Encephalopathic form is related to E2 subunit deficiency)
33. E3-subunit (PDHX) leads to 2-oxoglutaric aciduria (dashed line; "[...]In most patient, the E2 subunit could be responsible for the "classic metabolic" presentation of 2-oxoglutaric aciduria" [Chapter 20, book of Blau])
34. 2-oxoglutaric aciduria leads to 2-oxoglutaric aciduria: encephalopathic form (dashed line)
35. GDP-forming (G-SCS):SUCLG1:SUCLG2 complex leads to GDP-forming (G-SCS):SUCLG1:SUCLG2 complex (dashed line)
36. GDP-forming (G-SCS):SUCLG1:SUCLG2 complex binds GDP-forming (G-SCS):SUCLG1:SUCLG2:NDPK complex (bound by NDPK; PMID 8016083, 11831846)
37. GDP-forming (G-SCS):SUCLG1:SUCLG2:NDPK complex leads to [mtDNA synthesis] (PMID 8016083, 11831846)
38. SUCLG1 leads to SCS deficiency SUCLG1 (dashed line)
39. SUCLA2:ADP-forming (A-SCS):SUCLG1 complex leads to SUCLA2:ADP-forming (A-SCS):SUCLG1 complex (dashed line)
40. SUCLA2:ADP-forming (A-SCS):SUCLG1 complex binds SUCLA2:ADP-forming (A-SCS):SUCLG1:NDPK complex (bound by NDPK; PMID 1653609, 8016083, 11831846)
41. SUCLA2:ADP-forming (A-SCS):SUCLG1:NDPK complex leads to [mtDNA synthesis] (PMID 1653609, 8016083, 11831846)
42. SUCLA2 leads to SCS deficiency SUCLA2 (dashed line)

Genes and proteins (14): SUCLA2, MPC1, GPT, LDHB, PCK2, LDHC, DHTKD1, FH, kgd, DLST, PDHX, SUCLG1, SUCLG2, LDHA

Metabolites: Alanine (ChEBI 16977), Alpha-ketoglutarate (CHEBI:16810), Fumarate (CHEBI:18012), Oxaloacetate (Wikidata Q408658), Methylmalonyl-CoA (HMDB0001269), (S)-malate (Wikidata Q27104150), Pyruvate (CHEBI:15361), Lactate (CHEBI:24996), Succinyl coenzyme A (CHEBI:15380), Acetyl-CoA (Wikidata Q715317), ADP (CHEBI:16761), Propionyl (CHEBI:26294), ATP (CHEBI:15422), Methylmalonic acid (CHEBI:30860), GTP (CHEBI:15996), Citrate (CHEBI:133748), Succinate (CHEBI:30031), Methylcitrate (Wikidata Q27104155), Methylmalonyl carnitine ester (C4DC) (HMDB0062785), Succinyl carnitine ester (C4DC) (Wikidata Q27140249), 3-hydroxypropionate (Wikidata Q27101949), Propionylcarnitine (C3) (Wikidata Q27103933), GDP (CHEBI:17552)

Linked pathways: mtDNA synthesis
Diagram labels: Tetramers; Cytosol; Legend; Disease; Clinically recognizable form of: deafness, onycho-osteodystrophy, thumbs and sensorineural deafness, is related to defect of E1 subunit.; Metabolite; Protein; Conversion; Encephalopathic form is related to E2 subunit deficiency.; Catalysis; Connection to disease; Mitochondrial matrix; In most patients, E2 subunit seems responsible for "classic metabolic" presentation of disease.; Relevant metabolic pathways, illustrating the metabolic effects of succinyl-CoA sythethase deficiency; Complex formation of SCS with NDPK is inprotant for deoxyribonucleotide salvation, which is needed for mtDNA synthesis and integrity.
Notes on components:
- NDPK: Nucleoside diphosphate kinase
- LDH: AKA LDH lactate dehydrogenase
- PDH: AKA pyruvate dehydrogenase
- MPC (MPC1): AKA Mitochondrial pyruvate transport
- ALT (GPT): AKA alanine aminotransferase
- ADP-forming (A-SCS): SCS (succinyl-CoA syntethase)
- ADP-forming (A-SCS): For more info see: https://en.wikipedia.org/wiki/Succinyl_coenzyme_A_synthetase
- PEPCK (PCK2): AKA phosphoenolpyruvate carboxykinase
- LDHC: AKA lactate dehydrogenase C; expressed in testes.
- GDP-forming (G-SCS): SCS (succinyl-CoA syntethase)
- GDP-forming (G-SCS): For more info see: https://en.wikipedia.org/wiki/Succinyl_coenzyme_A_synthetase
- FH: Fumarate hydratase
- 2-KGD complex: Composed of 3 subunits
- 2-KGD complex: "Homodimer. The 2-oxoglutarate dehydrogenase (ODH) complex contains multiple copies of three enzymatic components: 2-oxoglutarate dehydrogenase (E1), dihydrolipoamide succinyltransferase (E2) and lipoamide dehydrogenase (E3) (By similarity)." [https://www.uniprot.org/uniprot/Q1B4V6]
- Oxaloacetate: Not in original drawing, adapted from https://www.wikipathways.org/index.php/Pathway:WP78
- (S)-malate: Not in original drawing, adapted from https://www.wikipathways.org/index.php/Pathway:WP78
- Methylcitrate: a.k.a. 2-methylcitric acid
- Propionylcarnitine (C3): a.k.a. 2-methylcitric acid
- SUCLG1: Succinate-CoA ligase alpha-subunit
- LDH1: AKA LDH-1 lactate dehydrogenase 1, 4H; expressed in heart, red blood cells (RBC), brain)
- LDH2: AKA LDH-2 lactate dehydrogenase 2 (3H1M); expressed in reticuloendohelial system
- LDH3: AKA LDH-3 lactate dehydrogenase 3 (2H2M); expressed in lungs
- LDH4: AKA LDH-4 lactate dehydrogenase 4 (1H3M); expressed in kidneys, placenta, pancreas.
- LDH5: AKA LDH-5 lactate dehydrogenase 5 (4M); expressed in liver, striated muscle, brain.
References:
- Lawrence R Gray et al. (2014) Disorders of the Pyruvate Metabolism and the Krebs Cycle Cell Mol Life Sci .. PMID 24363178
- Kyle S McCommis et al. (2015) Mitochondrial pyruvate transport: a historical perspective and future research directions Biochem J.. PMID 25748677
- Kowluru A et al. (2002) Localization and characterization of the mitochondrial isoform of the nucleoside diphosphate kinase in the pancreatic beta cell: evidence for its complexation with mitochondrial succinyl-CoA synthetase. Arch Biochem Biophys. PMID 11831846
- Kavanaugh-Black A et al. (1994) Characterization of nucleoside-diphosphate kinase from Pseudomonas aeruginosa: complex formation with succinyl-CoA synthetase. Proc Natl Acad Sci U S A. PMID 8016083
- Kadrmas EF et al. (1991) Apparent ATP-linked succinate thiokinase activity and its relation to nucleoside diphosphate kinase in mitochondrial matrix preparations from rabbit. Biochim Biophys Acta. PMID 1653609
- Nenad Blau et al. (2014) Physician's Guide to the Diagnosis, Treatment, and Follow-Up of Inherited Metabolic Diseases Springer-Verlag Berlin Heidelberg. ISBN 9783642403361